MNXR119048: ginsenoside 20-O-glucosyltransferase

Reaction: UDP + H(+) + (20S)-ginsenoside F1 = UDP-alpha-D-glucose + (20S)-protopanaxatriol
Mass and charge balanced.
EC numbers: 2.4.1.363 (ginsenoside 20-O-glucosyltransferase); 2.4.1.366 (ginsenoside F1 6-O-glucosyltransferase); 2.4.1.ds

The same reaction in each source database:
- KEGG R12995: UDP-glucose + Protopanaxatriol <=> UDP + Ginsenoside F1
- MetaCyc RXN-14979: UDP-alpha-D-glucose + protopanaxatriol => ginsenoside F1 + UDP + H+
- Rhea 57980: (20S)-protopanaxatriol + UDP-alpha-D-glucose = (20S)-ginsenoside F1 + UDP + H(+)
- ModelSEED rxn41204: UDP-glucose + Protopanaxatriol = UDP + Ginsenoside F1
